Automatic matches of the figure's words to Homo sapiens gene names (unchecked): INS, SHC1, PDK1

Caption: Model for the function of SHC-1 in IIS and JNK signaling. Upon DAF-2 activation, AGE-1 and PIP3 activate PDK-1 and the downstream kinase complex AKT-1/AKT-2/SGK-1. The transcription factor DAF-16 is directly inhibited and phosphorylated via activity of the IIS pathway, a function of which is induction of stress response and longevity genes. In addition, DAF-16 integrates positive signals via JNK signaling stimulating nuclear accumulation. Genetic and biochemical analyses presented here suggest that SHC-1 opposes IIS upstream of AGE-1 and DAF-2 and directly interacts with DAF-2. Furthermore, SHC-1 activates JNK signaling and interacts with MEK-1 to control life span and response against heat, oxidation, and heavy metals.
Paper: SHC-1/p52Shc targets the insulin/IGF-1 and JNK signaling pathways to modulate life span and stress response in C. elegans. Elke Neumann-Haefelin, et al. Genes Dev. 2008 Oct 1;22(19):2721-2735. PMC2559911, Figure 7
Pathway figure: Model for the function of SHC-1 in IIS and JNK signaling
